Reaction: fluoride + CO2 + catechol + NAD(+) = NADH + 2-fluorobenzoic acid + O2
Mass and charge balanced.

The same reaction in each source database:
- MetaCyc: 2-fluorobenzoate + NADH + H+ + dioxygen => catechol + fluoride + NAD+ + CO2
- ModelSEED: NADH + O2 + H+ + 2-Fluorobenzoate = NAD + CO2 + Catechol + F-

Names: RXN-10442.c; 2-halobenzoate 1,2-dioxygenase
EC numbers: 1.14.12.13 (2-halobenzoate 1,2-dioxygenase)
Source identifiers: MetaCyc RXN-10442, ModelSEED rxn20916
MetaNetX MNXR116375
